Shoot (tiller) formation and regulation of tiller angle

Organism: Oryza sativa
Source: Plant Reactome R-OSA-9924451; GO: gravitropism (GO:0009630)

Tillers are specialized panicle-bearing branches of cereal crops (e.g., rice). The tiller in rice determines plant architecture and grain yield: extreme-spreading plants with prostrate growth occupy too much space, whereas extremely compact rice plants are easily susceptible to diseases. Thus, an optimum tiller angle is a desirable agronomic trait for high-density planting to maximize grain yield (Wang and Li, 2022). Tillers originate from axillary buds that develop at the axil of every leaf. As the seedling develops, the leaf primordium of the mother stem differentiates at the shoot apical meristem, and an axillary bud differentiates opposite to it (at 180°). The axillary bud consists of an axillary meristem, a few leaf primordia, and a prophyll. The axillary bud remains dormant (due to apical bud dominance); however, outgrowth begins once apical dominance is released. The first leaf derived from the axillary bud emerges from the subtending leaf sheath of the mother stem, and the bud develops as a tiller. Primary tillers refer to those that originate directly from the main stem, while secondary tillers arise from the primary tillers, and tertiary tillers develop from the secondary tillers. Tiller formation involves several genes associated with plant growth and development, hormone signaling, phototropism, and gravitropism, which shape the overall shoot architecture. The genetic basis of the tiller angle is diverse between rice cultivars and ancestral species. In different regions of the world, compact plant phenotype was selected during the historical process of crop domestication that led to the development of rice cultivars with smaller tiller angles than their ancestral wild relatives. TAC3, D2, and TAC1 have been subjected to selection during the domestication of Asian cultivated rice, and in African rice, the prostrate-to-erect transition occurred due to the selection of the prog7 allele (Dong et al., 2016). However, the prog1 allele controls prostrate growth in wild rice. Functional genomic or mutant studies have identified several other genes involved in gravitropic response, including LAZY1. The lazy1 mutant shows a wider tiller angle and a prostrate growth phenotype. Using a manual biocuration approach, we have synthesized gene interaction networks associated with shoot gravitropism. The evidence of each reaction and associated information is provided in reaction summations. (Note: Dicots, such as Arabidopsis, do not have tillers; instead, they have rosette branches and cauline branches, which arise from leaf axils of the inflorescence stem. However, some of the genes involved in shoot gravitropism are conserved among higher plants).
References, PMID: 32913047, 29915152, 27814357, 17900969, 37299125, 24667992, 26265761, 24616269, 10476078, 22570626, 20547591, 24170127, 17412736, 33067639, 17468779, 38589963, 23124325, 34896639, 31002981, 31200078, 18953406, 30927053, 28555145, 26443376, 37621089, 19700562, 25028496, 17908158, 12581309, 31416828, 19258439, 23463009

Part of: Shoot gravitropism: development, growth, and architecture of shoot in response to gravity

Steps (the source gives no order; links and order are inferred where one step's product is used by another):

Step 1. LAZY1-BRXL complex formation
Equation: LAZY1 (LA1) + OsBRXL1/4 → LAZY1-BRXL1/4
Takes place in: plasma membrane
Rice BRXL1, and BRXL4 are members of the plant specific Brevis Radix (BRX) family. These genes act redundantly in regulation of shoot gravitropism generating the rice tiller angle. Their downregulation results in a compact plant phenotype. BRXLs interact with LAZY1 in the plasma membrane and then help in nuclear localization of LAZY1 that is essential for regulating shoot gravitropism in rice. The third gene OsBRXL5 refered in the the paper is short and likely has annotation problems in RAP and MSU, thus not included in this defined set.
Where:
  OsBRXL1/4 = any of OsBRXL1 (BRXL2), OsBRXL4 (BRXL1)
  LAZY1-BRXL1/4 = complex of LAZY1 (LA1), OsBRXL1/4
References, PMID: 31200078
Leads to: step 2

Step 2. Localization of LAZY1 in the nucleus
Equation: LAZY1-BRXL1/4 [plasma membrane] → LAZY1 (LA1) [nucleoplasm] + OsBRXL1/4 [cytosol]
Rice BRXL1, and BRXL4 are members of the plant specific Brevis Radix (BRX) family. These genes act redundantly in regulation of shoot gravitropism generating the rice tiller angle. Their downregulation results in a compact plant phenotype. BRXLs interact with LAZY1 in the plasma membrane and then help in nuclear localization of LAZY1 that is essential for regulating shoot gravitropism in rice. The third gene OsBRXL5 refered in the the paper is short and likely has annotation problems in RAP and MSU, thus not included in this defined set.
References, PMID: 31200078
Leads to: step 5

Step 3. Transcription of HSFA2D
Outputs: HSFA2D
Takes place in: nucleoplasm
OsHOX1 and OsHOX28 function as transcriptional suppressors upstream of HSFA2D AND LAZY1—likely to form homo- or hetero-dimers and bind to CAAT[G/C]ATTG motif. Transgenic rice plants overexpressing OsHOX1 and OsHOX28 show increased horizontal tiller angles. OsHOX1 and OsHOX28 act redundantly in rice tiller angle establishment; they both promote horizontal growth of the tillers and work in opposite directions of LAZY1. OsHOX1 and OsHOX28 affect the local auxin distribution within the shoot base and work in the HSFA2D-LAZY1 pathway (Yong et al., 2020).
References, PMID: 33067639, 32913047
Leads to: step 4

Step 4. Expression of LAZY 1
Outputs: LAZY1 (LA1)
Takes place in: nucleoplasm
Activated by: HSFA2D
Negative regulators: PROG1 (Os07g0153600)
The promoter of the LAZY1 gene has binding sites for the nine transcription factors, which also show a positive correlation at the transcriptional level with LAZY1 during rice seed germination and coleoptile growth under submergence (Naithani et al., 2023). Thus, LAZY1 is a likely target of transcription factors OSH1, OSNAC1, NAC77, ZFP36, OSTCP18, OSPCF8, OSERF25, OSERF29 and OSERF32 during seed germination stage. In contrast, LAZY1 has no binding site in the promoter region of the nine TFs listed above. Thus, it is clear that LAZY1 is regulated by the TF, such as OSHI1, involved in the early development and growth of germinating seedlings; and by the TFs of ERF and NAC, family involved in the submergence stress response. In the later stage of plant development, the PROG1 represses the transcription of the LAZY1 gene (Wang et al., 2023).
References, PMID: 28555145, 37299125, 33067639, 37621089
Leads to: step 5

Step 5. transcription of PROG1
Outputs: PROG1 (Os07g0153600)
Takes place in: nucleoplasm
Negative regulators: LAZY1 (LA1)
PROSTRATE GROWTH 1 (PROG1) transcription factor plays a regulatory role in shoot gravitropism. It promotes tiller angle and tiller number in rice. Its action is opposite to LAZY1. LAZY1 represses PROG1 transcription by directly binding to the PROG1 promoter. Also, PROG1 acts as a repressor of the LAZY1 gene. These two genes play antagonistic roles in shaping plant architecture by regulating both tiller angle and tiller number (Wang et al., 2023).
References, PMID: 37621089
Leads to: step 4, step 6

Step 6. transcription of OsG1
Outputs: OsGI
Takes place in: nucleoplasm
Activated by: PROG1 (Os07g0153600)
OsGIGANTEA (OsGI) is a circadian regulator and the unique ortholog of the Arabidopsis GI. Loss of OsGI function leads to multiple physiological and morphological changes in rice, including increased panicle length and spikelet numbers rice. In particular, the PROG1 transcription factor (an important regulator of shoot gravitropism) activates the expression of OsG1 to regulate panicle architecture (Wang et al., 2023).
References, PMID: 37621089

Step 7. Expression of TIG1
Outputs: TIG1
Takes place in: nucleoplasm
TILLER INCLINED GROWTH 1 (TIG1) is a TCP transcriptional activator that promotes the tiller angle in wild ancestors of rice. TIG1 is primarily expressed in the axillary bud meristem at the seedling stage and in the tiller base at the tillering stage. TIG1 promotes cell elongation and enlarges the tiller angle, possibly via positively regulating the EXPPA3, EXPB5, and SAUR39 expression. In the O. sativa indica cultivars, the tig1 allele has genetic variation in the promoter that causes reduced expression of TIG1) in the adaxial side of the tiller base and reduced cell length and tiller angle, leading to the transition from inclined tiller growth in wild rice to erect tiller growth. The tig1 allele was selected in indica cultivars by human beings indirectly while selecting for the compact plant phenotype (Zhang et al., 2019). TIG1 TF binds to G(T/C)GGNCCC sites in the promoters of its target genes.
References, PMID: 31002981
Leads to: step 8

Step 8. Expression of OsEXPA5
Outputs: EXPB5
Takes place in: basolateral plasma membrane
Activated by: TIG1 [nucleoplasm]
EXPB5 is an expansin protein likely to be involved in loosening and extension of plant cell walls by disrupting non-covalent bonding between cellulose microfibrils and matrix glucans. The expression of EXPB5gene (Os04g0552200) is positively regulated by TIG1 TF that promotes the tiller angle in wild ancestors of rice (Zhang et al., 2019).
References, PMID: 31002981

Step 9. Transcription of LIC
Outputs: OsLIC
Takes place in: nucleoplasm
Negative regulators: BZR/BES
LIC( LEAF and TILLER ANGLE INCREASED CONTROLLER), when activated by dephosphorylation, binds to the BZR1 promoter and represses BZR1 transcription. On the other hand, the LIC gene is the direct target of BZR1, which downregulates the expression of LIC. This antagonistic transcriptional regulation is BR dose-dependent; at lower levels of BR, BZR is more prominent, and at higher levels of BR, LIC is activated to break the the BR response
Where:
  BZR/BES = any of BES like (LOC_Os07g39220) (BZR1), BZR1 (LOC_Os01g10610) (BZR2), BZR1 (LOC_Os02g13900) (BZR4)
References, PMID: 24667992, 22570626
Follows, from another pathway: Phospho BZR/BES is dephosphorylated (in Brassinosteroid signaling)

Step 10. Transcription of TAC1
Outputs: TAC1
Takes place in: nucleoplasm
Activated by: OsHOX1-OsHOX28
TILLER ANGLE CONTROL 1 (TAC1) is involved in the regulation of the tiller angle. It promotes horizontal shoot growth. TAC1 and LAZY1 play opposite functions in the regulation of tiller growth angle. The overexpression of TAC1 results in an enlarged tiller angle, thus a spread-out plant architecture. The cultivated japonica rice genotypes contain a point mutation in the 3'-splice site of TAC1's fourth intron (‘GGGA’) that suppresses TAC1 expression, causing a compact plant architecture (Zhu et al., 2021). In contrast, wild rice and several indica rice accessions (with spread-out tillers) contain ‘AGGA’ in the 3'-splice site of TAC1's fourth intron (Dong et al., 2016). Transgenic RNAi plants that show silencing of TAC1 exhibit erect tillers with a very small tiller angle (Baisheng et al., 2007). TAC1 promoter has binding sites for the three TFs including ARF15, OsHOX1, and OsHOX28 (Naithani et al. (2024);analysis conducted by the Plant Reactome Biocurator)
Where:
  OsHOX1-OsHOX28 = complex of OsHOX1, OsHOX28
References, PMID: 17908158, 27814357, 33067639

Step 11. Transcription of WOX11
Outputs: WOX11
Takes place in: nucleoplasm
WUSCHEL RELATED HOMEOBOX 11 (WOX11) plays an important role in controlling the shoot tiller angle and crown root formation in rice. In shoots, WOX11 expression could be induced by gravistimulation via an auxin-dependent manner, and it acts downstream of LAZY1 (Zhu et al., 2021, and Zhang et al., 2018). WOX11 was also found to be expressed in emerging crown roots and later in cell division regions of the root meristem, and its expression is induced by exogenous auxin and/or cytokinin. Loss-of-function mutation of WOX11 caused a reduction in the number and the growth rate of crown roots, whereas overexpression of the gene induced precocious crown root growth and dramatically increased the root biomass by producing crown roots at the upper stem nodes and the base of florets (Zhao et al., 2009). The expressions of auxin and cytokinin-responsive genes were affected in WOX11 overexpression and RNA interference transgenic plants. WOX11 directly represses a type-A cytokinin-responsive regulator gene and regulates cell proliferation during crown root development. The WOX11 promoter has binding sites for the OsHOX1 AND OsHOX 28 form dimers. OsHOX1 AND OsHOX 28 form dimers, and then the complex will likely work as a repressor.
References, PMID: 29915152, 33067639, 19258439

Step 12. Transcription of WOX6
Outputs: WOX6
Takes place in: nucleoplasm
WUSCHEL RELATED HOMEOBOX 6 (WOX6/OsWOX6) transcription factor is involved in rice tiller angle formation. WOX6 expression is up-regulated by gravistimulation via a LAZY1-dependent asymmetric auxin redistribution (Zhu et al., 2021, Zhang et al., 2018). The WOX6 promoter has binding sites for OsHOX1 and OsHOX28 (analysis done by the Plant Reactome biocurator). OsHOX1 AND OsHOX 28 form dimers, and then the complex may work as a repressor.
References, PMID: 29915152, 33067639

Step 13. Transcription of LPA1
Outputs: LPA1
Takes place in: nucleoplasm
Negative regulators: OsHOX1-OsHOX28 | ONAC106
LOOSE PLANT ARCHITECTURE 1 (LPA1) is a transcriptional repressor involved in the control of tiller angle, and leaf angle by regulating the adaxial growth of tiller node and lamina joint. it is the functional ortholog of the Arabidopsis AtIDD15/SHOOT GRAVITROPISM5 (SGR5) gene. LPA1 is only involved in shoot gravitropism in rice, and the lpa1 mutant does not show any defects in root gravitropism. LPA1 promotes erectness or reduces the tiller and leaf angle, thus giving rise to a more compact plant. LPA1 mutant phenotype is similar to LAZY1, but they work at different steps. LPA1 only influences gravity perception by regulating the sedimentation rate of amyloplasts. LPA1 was highly expressed in the lamina joint and internodes, especially in young tissues, and also expressed in older tiller base, coleoptile, root, seedling, and panicle but not much in the leaf blade and leaf sheath. Both LPA1 and LAZY1 reduce the tiller angle (Wu et al., 2013). ONAC106 is shown to directly down-regulate LPA1 transcription (Sakuraba et al. 2015). Furthermore, the LPA1 promoter has binding sites for OsHOX1 and OsHOX28 transcription factors (analysis carried out by the Plant Reactome curators).
References, PMID: 26443376, 23124325

Step 14. Expression of SAUR39
Outputs: SAUR39
Takes place in: cytosol
The expression of SMALL AUXIN UP-RNA 39 (SAUR 39) is positively regulated by the TIG1 transcription factor. TiG1 promotes cell elongation and increases the tiller angle in rice (Zhang et al., 2019). The SAUR39 gene is expressed at higher levels in older leaves and low levels in inflorescence and roots. SAUR39 gene showed rapid induction by transient change in different environmental factors, including auxin, nitrogen, salinity, cytokinin, and anoxia. Plants over-expressing SAUR39 display reduced shoot and root growth, altered shoot morphology, reduced size of vascular tissue, low yield, and decreased basipetal auxin transport (Kant et al., 2009). Thus, it is a negative regulator of auxin synthesis and transport. The SAUR39 gene has an auxin-responsive element in its 5′ untranslated region.
References, PMID: 19700562, 31002981

Step 15. Expression of OsEXPA33
Outputs: EXPA33
Takes place in: extracellular region
EXPA33 is an expansin protein likely to be involved in loosening and extension of plant cell walls by disrupting non-covalent bonding between cellulose microfibrils and matrix glucans. The expression of EXPA33 gene (Os05g0277000) is positively regulated by TIG1 TF that promotes the tiller angle in wild ancestors of rice (Zhang et al., 2019).
References, PMID: 31002981

Members (20): A0A0P0XGC2, BRXL1, BRXL2, BZR1, BZR2, BZR4, EXPA33, EXPB5, GI, HOX1, HOX28, HSFA2D, LA1, LIC, ONAC106, Os07g0153600, Q0D3I7, SAUR39, TAC1, WOX6
Oryza sativa Indica Group genes: LPA1